Organism: Sinorhizobium fredii (strain NBRC 101917 / NGR234)

Member: Phosphate acyltransferase, gene plsX (NGR_c09710), UniProt C3M9J5, EC 2.3.1.274
  a fatty acyl-[ACP] + phosphate = an acyl phosphate + holo-[ACP] [RHEA:42292]
  Location: Cytoplasm
  Function: Catalyzes the reversible formation of acyl-phosphate (acyl-PO(4)) from acyl-[acyl-carrier-protein] (acyl-ACP). This enzyme utilizes acyl-ACP as fatty acyl donor, but not acyl-CoA.
  Evidence for the pathway: by sequence model
Member: Glycerol-3-phosphate acyltransferase, gene plsY (NGR_c10880), UniProt C3MA95, EC 2.3.1.275
  an acyl phosphate + sn-glycerol 3-phosphate = a 1-acyl-sn-glycero-3-phosphate + phosphate [RHEA:34075]
  Location: Cell inner membrane; Multi-pass membrane protein
  Function: Catalyzes the transfer of an acyl group from acyl-phosphate (acyl-PO(4)) to glycerol-3-phosphate (G3P) to form lysophosphatidic acid (LPA). This enzyme utilizes acyl-phosphate as fatty acyl donor, but not acyl-CoA or acyl-ACP.
  Evidence for the pathway: by sequence model

Pathway: phospholipid metabolism (lipid metabolism) in Sinorhizobium fredii (strain NBRC 101917 / NGR234).
